Beta-Alanine metabolism in an organism that the file does not name
Subsystem of OptFlux repository model iVW583, a genome-scale metabolic model of an organism that the file does not name. It holds 1 reaction and 1 gene.

1. pantoate-beta-alanine ligase, EC 6.3.2.1
   ATP + bALA + PANT => AMP + PNTO + PPI  (cytoplasm)
   Genes: Contig2131.orf4